Pathway figure: CD43 Promotes Cells Transformation by Preventing Merlin-Mediated Contact Inhibition of Growth
Paper: CD43 Promotes Cells Transformation by Preventing Merlin-Mediated Contact Inhibition of Growth. Nohemi Camacho-Concha, et al. PLoS One. 2013;8(11):e80806. PMC3832598, F7
Automatic matches of the figure's words to Homo sapiens gene names (unchecked): MDM2, FAS, GLI2

Caption: In epithelial cells, upon interaction with putative ligand(s) present on the cell surface of neighboring cells or in the extracellular matrix, CD43 activates the PI3K/AKT pathway that results in the inhibition of the Hippo pathway by a mechanism involving Merlin phosphorylation and degradation, thus favoring cell survival and proliferation. Depending of the cellular context, signaling from intracellular CD43 located either on membrane vesicles or the nuclear membrane may also contribute to cellular transformation. Nonetheless, this might not be sufficient to overcome the anti-proliferative and death effects resulting from the activation of the ARF-p53 pathway also induced by CD43 [24]. However, in transformed cells with an impaired p53 pathway resulting from oncogenic signals like those provided by the E6 oncoprotein from HPV16, CD43 signaling promotes cells proliferation and tumor formation.
